Pathway figure: Model for p53-mediated resolution of replication barriers
Paper: DNA damage tolerance pathway involving DNA polymerase ι and the tumor suppressor p53 regulates DNA replication fork progression. Stephanie Hampp, et al. Proc Natl Acad Sci U S A. 2016 Jul 26;113(30):E4311-E4319. PMC4968756, F7
Possible Homo sapiens genes, matched automatically to the figure's text: POLI, RAD18, HLTF, ZRANB3, MRE11

Caption: Model for p53-mediated resolution of replication barriers. When encountering replication barriers, the replication machinery stops, triggering PCNA monoubiquitination (U) and recruitment of p53, which is followed by POLι. The p53–POLι complexes favor continued idling, leading to polyubiquitination of PCNA (chain of U’s) via HLTF; subsequently, to error-free resolution/bypass via HLTF and ZRANB3; and, finally, to replication restart. Current models of the ZRANB3-mediated DNA damage tolerance pathway (, ) suggest that the structure-specific endonuclease of ZRANB3 introduces a nick into the unreplicated template strand ahead of the fork, which serves as a primer end for displacement DNA synthesis (green arrow). Concomitantly, ZRANB3, together with HLTF, promotes fork reversal. As a result, the replication-blocking lesion is replaced by a patch of newly synthesized DNA (green line), thus permitting unrestricted progression of the restarted fork. Persistent replication stress can alternatively lead to MRE11-dependent ssDNA formation, which is coated by RPA.
